ETV1
Organism: Homo sapiens
Identifier: P50549
Protein name: ETS translocation variant 1

Regulation collected from pathway and interaction resources:
1. MAPKAPK2 (MAP kinase-activated protein kinase 2) inhibits (majority of sources) or activates ETV1 [HPRD, HPRD-phos, PhosphoPoint, PhosphoSite, SIGNOR, Wang, iPTMnet, phosphoELM; PMID 11551945, 12213813, 12569367, 12917345, 20626350]
2. PRKACA (cAMP-dependent protein kinase catalytic subunit alpha) activates ETV1 [HPRD, HPRD-phos, PhosphoPoint, PhosphoSite, SIGNOR, iPTMnet, phosphoELM; PMID 11551945, 12213813, 12569367, 12917345, 23774214]
3. RPS6KA5 (Ribosomal protein S6 kinase alpha-5) activates ETV1 [HPRD, HPRD-phos, PhosphoPoint, PhosphoSite, REACH, SIGNOR, Wang, dbPTM, iPTMnet, phosphoELM; PMID 12569367, 11551945, 12213813, 12917345, 22425584]
4. KCNA2 (Potassium voltage-gated channel subfamily A member 2) activates ETV1 [HPRD, Wang; PMID 11551945, 12213813, 12569367, 12917345]
5. RPS6KA1 (Ribosomal protein S6 kinase alpha-1) activates ETV1 [HPRD, HPRD-phos, PhosphoNetworks, PhosphoPoint, PhosphoSite, RLIMS-P, SIGNOR, Wang, dbPTM, iPTMnet, phosphoELM; PMID 11551945, 12213813, 12569367, 12917345]
6. EP300 (Histone acetyltransferase p300) acts on ETV1 [HINT, HPRD, HPRD-phos, RLIMS-P, iPTMnet; PMID 12917345, 14747462, 10982847]
7. ATR (Serine/threonine-protein kinase ATR) activates ETV1 [SIGNOR; PMID 23284306]
8. KAT2B (Histone acetyltransferase KAT2B) acts on ETV1 [HPRD, HPRD-phos; PMID 12917345]
9. Signalling regulators without a cited paper, each acts on ETV1: ERBB2 [PhosphoPoint]
10. Signalling regulators without a cited paper, each activates ETV1: JUN, MAPK8 [Wang]
11. Signalling regulators without a cited paper, each inhibits ETV1: MAPK11, MAPK14 [Wang]
12. AR (Androgen receptor) induces transcription of ETV1 [ExTRI, HTRIdb, NTNU.Curated, TRRUST, DoRothEA confidence D; PMID 17505060, 17634427, 19789348, 20610535]
13. JUN (Transcription factor Jun) induces transcription of ETV1 [ExTRI, NTNU.Curated; PMID 17634427]
14. NEUROG2 (Neurogenin-2) represses transcription of ETV1 [Pavlidis2021; PMID 22735158]
15. PAX6 (Paired box protein Pax-6) induces transcription of ETV1 [NTNU.Curated, ReMap, DoRothEA confidence D; PMID 18307776]
16. hsa-miR-17-5p targets the mRNA of ETV1 [miRTarBase; PMID 23969726, 26158900]
17. hsa-miR-628-5p targets the mRNA of ETV1 [miRTarBase; PMID 32797637, 34152611]
18. hsa-miR-101-3p targets the mRNA of ETV1 [miRTarBase; PMID 31970478]
19. hsa-miR-200b-3p targets the mRNA of ETV1 [miRTarBase; PMID 32708220]
20. hsa-miR-20;hsa-miR-20a targets the mRNA of ETV1 [miRTarBase; PMID 23969726]
21. hsa-miR-383-3p targets the mRNA of ETV1 [miRTarBase; PMID 32797637]
22. Small molecules without a cited paper, each acts on ETV1: 11707110 [CancerDrugsDB]
23. Acetylation at Lys33 by EP300 [HPRD; PMID 12917345]
24. Acetylation at Lys116 by EP300 [HPRD; PMID 12917345]; KAT2B [HPRD; PMID 12917345]
25. Phosphorylation at Ser191 by RPS6KA1 [HPRD, KEA, PhosphoNetworks, PhosphoSite, SIGNOR, dbPTM, phosphoELM; PMID 11551945, 12213813, 12569367, 12917345]; RPS6KA5 [HPRD, KEA, PhosphoSite, dbPTM, phosphoELM; PMID 12569367, 11551945, 12213813, 12917345]; PRKACA [HPRD, KEA, PhosphoSite, SIGNOR, phosphoELM; PMID 11551945, 12213813, 12569367, 12917345]; MAPKAPK2 [HPRD, KEA, PhosphoSite, SIGNOR, phosphoELM; PMID 11551945, 12213813, 12569367, 12917345]
26. Phosphorylation at Ser216 by RPS6KA5 [HPRD, KEA, PhosphoSite, REACH, SIGNOR, dbPTM, phosphoELM; PMID 12569367, 11551945, 12213813, 12917345, 22425584]; RPS6KA1 [HPRD, KEA, PhosphoNetworks, PhosphoSite, RLIMS-P, SIGNOR, dbPTM, phosphoELM; PMID 11551945, 12213813, 12569367, 12917345]; PRKACA [HPRD, KEA, PhosphoSite, phosphoELM; PMID 11551945, 12213813, 12569367, 12917345]; MAPKAPK2 [HPRD, KEA, PhosphoSite, SIGNOR, phosphoELM; PMID 11551945, 12213813, 12569367, 12917345]
27. Phosphorylation at Ser334 by RPS6KA1 [HPRD, KEA, PhosphoNetworks, PhosphoSite, phosphoELM; PMID 12213813, 12569367]; RPS6KA5 [HPRD, KEA, PhosphoSite, phosphoELM; PMID 12213813, 12569367]; PRKACA [HPRD, KEA, PhosphoSite, SIGNOR, phosphoELM; PMID 12213813, 12569367]
28. Binding partners, no direction known: COP1 [ELM, HINT; PMID 21572435, 33961781]; ERG [HPRD, InnateDB; PMID 9681824]

Intercellular roles and location: intracellular